Organism: Homo sapiens
Source: HGNC, mainclass

Members (5):
SPIN1, SPIN2A, SPIN2B, SPIN3, SPIN4

Category: Spindlin family